Organism: Rhodopseudomonas palustris (strain ATCC BAA-98 / CGA009)

Member: Coenzyme PQQ synthesis protein B, gene pqqB (RPA1947), UniProt Q6N8F6
  Function: May be involved in the transport of PQQ or its precursor to the periplasm, in association with PQQ biosynthesis, but is not absolutely required for this synthesis.
Member: Pyrroloquinoline-quinone synthase, gene pqqC (RPA1948), UniProt Q6N8F5, EC 1.3.3.11
  6-(2-amino-2-carboxyethyl)-7,8-dioxo-1,2,3,4,7,8-hexahydroquinoline-2,4-dicarboxylate + 3 O2 = pyrroloquinoline quinone + 2 H2O2 + 2 H2O + H(+) [RHEA:10692]
  Evidence for the pathway: by sequence model
Member: PqqA binding protein, gene pqqD (RPA1949), UniProt Q6N8F4
  Function: Functions as a PqqA binding protein and presents PqqA to PqqE, in the pyrroloquinoline quinone (PQQ) biosynthetic pathway.
  Evidence for the pathway: by sequence model
Member: PqqA peptide cyclase, gene pqqE (RPA1950), UniProt Q6N8F3, EC 1.21.98.4
  [PQQ precursor protein] + S-adenosyl-L-methionine = E-Y cross-linked-[PQQ precursor protein] + 5'-deoxyadenosine + L-methionine + H(+) [RHEA:56836]
  Cofactors: [4Fe-4S] cluster
  Evidence for the pathway: by sequence model

Pathway: pyrroloquinoline quinone biosynthesis (cofactor biosynthesis) in Rhodopseudomonas palustris (strain ATCC BAA-98 / CGA009).
